Abf1-dependent changes at Ribi gene promoters in response to nutrient signaling
Transcriptional control of yeast ribosome biogenesis: A multifaceted role for general regulatory factors. Maria Cristina Bosio, et al. Transcription. 2017;8(4):254-260. PMC5574525, F1

Abf1-dependent changes at Ribi gene promoters in response to nutrient signaling. Partially speculative scheme illustrating the changes in transcription factor interactions, histone acetylation and transcription activity of Abf1-dependent Ribi genes in response to TORC1 inactivation (upper panel) or glucose starvation (lower panel). The different shapes and colors of Abf1 refer to its different phosphorylation states that may predominate under certain conditions. SAGA could support gene activation in the absence of promoter-bound Abf1 (see text). The possibility of an Rpd3L-independent pathway of repression, which might involve Stb3 and Dot6 only, in the absence of bound Abf1, is labeled with an interrogation mark to indicate its purely speculative character. Such a pathway would help to explain how full repression could be attained even at those promoters that do not carry bound Abf1 and would thus be incapable of Rpd3L recruitment. Nucleosomes located upstream and downstream of the nucleosome-free region are indicated (−1, +1). For simplicity of representation, the cis-acting elements recognized by Abf1, Stb3 (RRPE element) and Dot6/Tod6 (PAC element) are not represented on the DNA; their relative positions are approximately indicated by the positions of the corresponding DNA-binding proteins.
